Ligand: 2-[125I]melatonin
Type: synthetic organic

Targets:
- MT1 receptor [MTNR1A] (agonist, full agonist; pKd 9.9-10.7; human; PMID 12764576, 9089668)
- MT2 receptor [MTNR1B] (agonist, full agonist; pKd 9.7-10.0; human; PMID 12764576, 9089668)